Mir574 (MGI:MGI:3718549)
Organism: Mus musculus
Type: Gene Ontology causal activity model

Annotated activities:
- Mir574 acts causally upstream of or within regulation of neural precursor cell proliferation [direct assay: PMID 24584353]
- Mir574 acts causally upstream of or within cellular response to estrogen stimulus [direct assay: PMID 18791161]
- Mir574 acts causally upstream of or within cellular response to leukemia inhibitory factor [expression pattern: PMID 20439489]
- Mir574 acts causally upstream of or within response to oxygen levels [direct assay: PMID 18723672]